MNXR180619: R_Bc20

Reaction: L-proline (MNXM114) = L-Proline_biomass (MNXM527808)
Not balanced or not checked.

The same reaction in each source database:
- ModelSEED rxn34287 (R_Bc20): L-Proline = L-Proline_biomass
